The Lacticin Q (Lacticin Q) Family (TC 1.C.93)
==============================================

Transporter Classification Database family. Class 1: Channels/Pores; subclass 1.C: Pore-Forming Toxins (Proteins and Peptides). 1 transport systems.

1.C.93.1.1  Lacticin Q (Yoneyama et al., 2009). Form toroida pores in taget membranes (Draper et al. 2015).
  Example: Lacticin Q of Lactococcus lactis (A4UVR2) [Firmicutes]
  Substrates: molecule
  Protein: A4UVR2 - Lacticin Q - Lactococcus lactis - Cell membrane / Multi-pass membrane protein
  Structures: 2N8P
  PMIDs: 17351096
  Pfam: PF11758